N-(4Z,7Z,10Z,13Z,16Z,19Z)-docosahexaenoyl-sn-glycero-3-phosphoethanolamine + H2O = N-(4Z,7Z,10Z,13Z,16Z,19Z)-docosahexaenoyl ethanolamine + sn-glycerol 3-phosphate + H(+)
Rhea reaction RHEA:45444

Left side:
- N-(4Z,7Z,10Z,13Z,16Z,19Z)-docosahexaenoyl-sn-glycero-3-phosphoethanolamine [N-(4Z,7Z,10Z,13Z,16Z,19Z)-docosahexaenoyl-sn-glycero-3-phosphoethanolamine(1−)]: CHEBI:85250; formula C27H43NO7P, charge -1; SMILES CC/C=C\C/C=C\C/C=C\C/C=C\C/C=C\C/C=C\CCC(=O)NCCOP(=O)([O-])OC[C@H](O)CO
- H2O [water]: CHEBI:15377; formula H2O, charge 0; SMILES O
Right side:
- N-(4Z,7Z,10Z,13Z,16Z,19Z)-docosahexaenoyl ethanolamine [N-(4Z,7Z,10Z,13Z,16Z,19Z)-docosahexaenoylethanolamine]: CHEBI:85252; formula C24H37NO2, charge 0; SMILES CC/C=C\C/C=C\C/C=C\C/C=C\C/C=C\C/C=C\CCC(=O)NCCO
- sn-glycerol 3-phosphate [sn-glycerol 3-phosphate(2−)]: CHEBI:57597; formula C3H7O6P, charge -2; SMILES O=P([O-])([O-])OC[C@H](O)CO
- H(+) [hydron]: CHEBI:15378; formula H, charge 1; SMILES [H+]
Reaction SMILES (left to right): CC/C=C\C/C=C\C/C=C\C/C=C\C/C=C\C/C=C\CCC(=O)NCCOP(=O)([O-])OC[C@H](O)CO.[H]O[H]>>CC/C=C\C/C=C\C/C=C\C/C=C\C/C=C\C/C=C\CCC(=O)NCCO.O=P([O-])([O-])OC[C@H](O)CO.[H+]
Status: approved, chemically balanced.

Enzymes curated in Swiss-Prot (4 proteins, 4 organisms):
- Mus musculus (Mouse): Gde1, Glycerophosphodiester phosphodiesterase 1 (Q9JL56; physiological direction left-to-right; experimental; PMID:18227059)
- Bos taurus (Bovine): GDE1, Glycerophosphodiester phosphodiesterase 1 (Q3T0T0; physiological direction left-to-right; by similarity)
- Homo sapiens (Human): GDE1, Glycerophosphodiester phosphodiesterase 1 (Q9NZC3; physiological direction left-to-right; by similarity)
- Rattus norvegicus (Rat): Gde1, Glycerophosphodiester phosphodiesterase 1 (Q9JL55; physiological direction left-to-right; by similarity)

Literature: PMID:18227059
